EC 3.4.21.100: sedolisin

Reaction catalysed:
- Hydrolysis of the B chain of insulin at 13-Glu-|-Ala-14, 15-Leu-|-Tyr-16 and 25-Phe-|-Tyr-26 and angiotensin I at 4-Tyr-|-Ile-5. A good synthetic substrate is Lys-Pro-Ile-Glu-Phe-|-Phe(NO2)-Arg-Leu
Other names: pseudomonalisin; pseudomonapepsin; Pseudomonas sp. pepstatin-insensitive carboxyl proteinase; sedolysin
Comments:
- An enzyme secreted by Pseudomonas sp. No. 101.
- Optimum pH 4.
- It is distinguished from EC 3.4.21.101 by its insensitivity to EPNP and from EC 3.4.23.31 by this property and by its unrelated amino-acid sequence.
- Inhibited by tyrostatin, a peptide aldehyde.
- Belongs to peptidase family S53.
- Formerly EC 3.4.23.37.
Class: Hydrolases (EC 3.-.-.-) > Acting on peptide bonds (peptidases) (EC 3.4.-.-) > Serine endopeptidases (EC 3.4.21.-)
Cofactors recorded on its proteins: Ca(2+) (1)

Swiss-Prot proteins (1 in 1 organisms):
- Pseudomonas sp. (strain 101) (Achromobacter parvulus T1): pcp (P42790)
